The Integral membrane Glycosyltransferase family 39 (GT39) Family (TC 9.B.142) (part 2 of 2)

Transporter Classification Database family. Class 9: Incompletely Characterized Transport Systems; subclass 9.B: Putative transport proteins. Superfamily: Glycosyl/Acyl Transferase (GAT) Superfamily. 148 transport systems.

9.B.142.5.2  Uncharacterized protein of 796 aas and 22 TMSs in a 6 + 6 + 6 + 4 arrangement.
Example: UP of Candidatus Woesebacteria bacterium
Protein: OGM73954.1 - hypothetical protein A2191_00290 - Candidatus Woesebacteria bacterium RIFOXYA1_FULL_38_9 - 22 TMS

9.B.142.5.3  Uncharacterized protein of 537 aas and 11 TMSs
Example: UP of Candidatus Amesbacteria bacterium
Protein: KKU03488 - KKU03488.1 hypothetical protein UX05_C0001G0117 - Candidatus Amesbacteria bacterium GW2011_GWC2_45_19 - 11 TMS

9.B.142.5.4  Phospholipid carrier-dependent glycosyltransferase of 1090 aas and ~24 TMSs. Repeat sequences have been detected.
Example: GT of Paenibacillus chitinolyticus
Protein: WP_042229393.1 - phospholipid carrier-dependent glycosyltransferase - Paenibacillus chitinolyticus - 19 TMS

9.B.142.5.5  Putative dolichyl-phosphate-mannose--protein mannosyltransferase of 603 aas and 12 TMSs in a 1 + 6 + 5 arrangement.
Example: GT of Butyribacterium methylotrophicum
Protein: OEZ02989.1 - putative dolichyl-phosphate-mannose--protein mannosyltransferase [[Butyribacterium] methylotrophicum] - [Butyribacterium] methylotrophicum - 12 TMS

9.B.142.5.6  The structure of the yeast O-mannosyltransferase Pmt1-Pmt2 complex has been determined at 3.2 Å resolution (Bai et al. 2019). In eukaryotes, a nascent peptide entering the endoplasmic reticulum (ER) is scanned by two Sec61 translocon-associated large membrane machines for protein N-glycosylation and protein O-mannosylation, respectively. The structures of both the eight-protein oligosaccharyltransferase complex and the mannosyltransferases of the PMT family have been determined. They function in ER protein homeostasis. Cryo-EM structures of the Saccharomyces cerevisiae Pmt1-Pmt2 complex bound to a donor and an acceptor peptide shows that each subunit contains 11 TMSs and a lumenal beta-trefoil fold termed the MIR domain. The structures reveal the substrate recognition site and confirms an inverting mannosyl-transferring reaction mechanism. The transmembrane domains of Pmt1 and Pmt2 share a structural fold with the catalytic subunits of oligosaccharyltransferases, confirming an evolutionary relationship between protein O-mannosylation and protein N-glycosylation (Bai et al. 2019).
Example: Pmt1-Pmt2 complex of Saccharomyces cerevisiae
Protein: PMT1 (P33775) - Dolichyl-phosphate-mannose--protein mannosyltransferase 1 - Saccharomyces cerevisiae (strain ATCC 204508 / S288c) (Baker's yeast) - 9 TMS - Endoplasmic reticulum membrane / Multi-pass membrane protein
Structures: 6P25, 6P2R

9.B.142.6.1  Glycosyltransferase family 39 with a probable 13 TMSs in a 1 + 6 + 6 TMS arrangement.
Example: Glycosyltransferase of Terriglobus spanensis [Acidobacteria]
Protein: E8V4M4 - Glycosyl transferase family 39 - Terriglobus saanensis (strain ATCC BAA-1853 / DSM 23119 / SP1PR4) - 11 TMS

9.B.142.6.2  3-amino 4-deoxy L-arabinose transferase-like protein of 524 aas
Example: Transferase of Thermincola potens [Firmicutes]
Protein: D5XCZ0 - 4-amino-4-deoxy-L-arabinose transferase-like glycosyltransferase of PMT family - Thermincola potens (strain JR) - 11 TMS

9.B.142.6.3  Putative glycosyl transferase of 443 aas and 11 TMSs (Hug et al. 2016).
Example: Glycosyl transferase of Candidatus Peribacter riflensis
Protein: ALM14658 - ALM14658.1 hypothetical protein PeribacterD2_0889 - Candidatus Peribacter riflensis - 11 TMS

9.B.142.6.4  Uncharacterized protein of 477 aas and 11 TMSs
Example: UP of Candidatus Desantisbacteria bacterium
Protein: OIP41867 - OIP41867.1 hypothetical protein AUJ95_02605 - Candidatus Desantisbacteria bacterium CG2_30_40_21 - 11 TMS

9.B.142.7.1  Putative glycosyltransferase
Example: Putative glycosyltransferase of Rhodopseudomonas palustris [Proteobacteria]
Protein: Q13AS7 - Putative uncharacterized protein - Rhodopseudomonas palustris (strain BisB5) - 13 TMS

9.B.142.8.1  Glycosyltransferase family 39 of 554 aas and 13 putative TMSs
Example: Glycosyltransferase of Leptonema illini [Spirochaetes]
Protein: H2CB90 - Glycosyl transferase family 39 - Leptonema illini DSM 21528 - 13 TMS

9.B.142.9.1  Glycosyltransferase of 463 aas and 7 TMSs (family 39; the PMT_2 superfamily).
Example: Glycosyltransferase of Rhodopirellula baltica [Planctomycetes]
Protein: Q7UKY8 - Putative uncharacterized protein - Rhodopirellula baltica (strain SH1) - 7 TMS

9.B.142.9.2  Uncharacterized protein of 417 aas and 11 TMSs.
Example: UP of Chloracidobacterium thermophilum [Acidobacteria]
Protein: G2LIV1 - Putative uncharacterized protein - Chloracidobacterium thermophilum (strain B) - 11 TMS

9.B.142.9.3  Glycosyltransferase family protein of 430 aas and 8 TMSs.
Example: UP of Clostridium thermocellum [Firmicutes]
Protein: A3DDT1 - Glycosyl transferase family protein - Clostridium thermocellum (strain ATCC 27405 / DSM 1237) - 8 TMS

9.B.142.9.4  Uncharacterized protein of 409 aas and 10 TMSs
Example: UP of Kyrpidia (Bacillus) tusciae [Firmicutes]
Protein: D5WWJ1 - Uncharacterized protein - Bacillus tusciae (strain DSM 2912 / NBRC 15312 / T2) - 10 TMS

9.B.142.9.5  Uncharacterized protein of 542 aas and 10 TMSs
Example: UP of Granulicella tundricola [Acidobacteria]
Protein: E8X4B9 - Uncharacterized protein - Acidobacterium sp. (strain MP5ACTX9) - 10 TMS

9.B.142.9.6  Uncharacterized protein of 669 aas and 15 TMSs
Example: UP of Pyrococcus horikoshii [Archaea]
Protein: PH_RS03685 (O58474) - Putative uncharacterized protein PH0786 - Pyrococcus horikoshii (strain ATCC 700860 / DSM 12428 / JCM 9974 / NBRC 100139 / OT-3) - 15 TMS

9.B.142.9.7  Uncharacterized DUF2070 domain protein of 688 aas and 15 TMSs.
Example: UP of Anaerolinea thermolimosa
Protein: WP_062195836.1 - hypothetical protein - Anaerolinea thermolimosa - 15 TMS

9.B.142.9.8  Uncharacterized protein of 523 aas and 9 TMSs with a 1 + 4 + 4 TMS pattern.
Example: UP of Microgenomates bacterium
Protein: KKT29371 - KKT29371.1 hypothetical protein UW16_C0030G0015 - Microgenomates group bacterium GW2011_GWC1_44_10 - 9 TMS

9.B.142.9.9  DUF2723 domain-containing protein of 455 aas and 9 TMSs in a 1 + 4 + 4 arrangement.
Example: UP of Herpetosiphon geysericola
Protein: WP_054536999.1 - DUF2723 domain-containing protein - Herpetosiphon geysericola - 9 TMS

9.B.142.9.10  Uncharacterized protein with no conserved domain recognized by CDD. 527 aas and 9 - 10 TMSs in a 1 + 4 + 4 arrangement.
Example: UP of Candidatus Beckwithbacteria bacterium
Protein: AKM79466 - AKM79466.1 Uncharacterized protein UY43_C0001G0749 - Candidatus Beckwithbacteria bacterium GW2011_GWC1_49_16 - 9 TMS

9.B.142.9.11  Uncharacterized protein of 565 aas and 9 - 12 TMSs.
Example: UP of Candidatus Roizmanbacteria bacterium
Protein: OGK62035 - OGK62035.1 hypothetical protein A3K47_00260 - Candidatus Roizmanbacteria bacterium RIFOXYA2_FULL_38_14 - 9 TMS

9.B.142.9.12  Dolichyl-phosphate-mannose--protein mannosyltransferase of 502 aas and 11 TMSs.
Example: MT of Leptospira vanthielii
Protein: WP_083901948.1 - dolichyl-phosphate-mannose--protein mannosyltransferase - Leptospira vanthielii - 9 TMS

9.B.142.9.13  Uncharacteerized protein of 511 aas and 11 TMSs.
Example: UP of Clostridium baratii
Protein: WP_055208640.1 - hypothetical protein - Clostridium baratii - 11 TMS

9.B.142.9.14  Uncharacterized protein of 507 aas and 11 TMSs.
Example: UP of Acetobacter tropicalis
Protein: WP_086640638.1 - hypothetical protein - Acetobacter tropicalis - 11 TMS

9.B.142.9.15  Uncharacterized protein of 488 aas and 10 TMSs.
Example: UP of Novosphingobium pentaromativorans
Protein: WP_007015717.1 - hypothetical protein - Novosphingobium pentaromativorans - 8 TMS

9.B.142.9.16  DUF2723 domain-containing protein of 1090 aas and 13 TMSs.
Example: DUF2723 protein of Kordia periserrulae
Protein: WP_108113234.1 - DUF2723 domain-containing protein - Kordia periserrulae - 13 TMS

9.B.142.9.17  DUF2029 domain-containing protein of 418 aas and 9 - 11 TMSs. Possibly a dolichyl-P-mannose mannosyl transferase. It is a member of the PMT_2 superfamily of mannosyltransferases.
Example: DUF2029 protein of Adhaeribacter aquaticus
Protein: WP_026464762.1 - DUF2029 domain-containing protein - Adhaeribacter aquaticus - 10 TMS

9.B.142.9.18  PMT_2 superfamily membeer of 424 aas and about 12 TMSs.
Example: PMT_2 family member of Lokiarchaeum sp. GC14_75
Protein: KKK44915.1 - hypothetical protein Lokiarch_14190 - Lokiarchaeum sp. GC14_75 - 12 TMS

9.B.142.10.1  Putative ABC transporter (shows no sequence similarity to ABC proteins)
Example: Putative ABC transporter of Corynebacterium efficiens (C8NRH5) [Bacteria]
Protein: C8NRH5 - ABC superfamily ATP binding cassette transporter - Corynebacterium efficiens YS-314 - 10 TMS

9.B.142.10.2  Putative ABC -2 transporter/glyceryl transferase
Example: Putative ABC transporter of Rhodococcus erythropolis (C3JPH6) [Bacteria]
Substrates: glyceryl group
Protein: C3JPH6 - ABC-2 type transporter - Rhodococcus erythropolis SK121 - 10 TMS

9.B.142.10.3  Hypothetical membrane protein
Example: Hypothetical protein of Thermomicrobium roseum [Bacteria]
Protein: B9L0P9 - Putative membrane protein - Thermomicrobium roseum (strain ATCC 27502 / DSM 5159 / P-2) - 9 TMS

9.B.142.10.4  Hypothetical protein
Example: HP of Terriglobus saanensis [Bacteria]
Protein: E8V5L2 - Putative uncharacterized protein - Terriglobus saanensis (strain ATCC BAA-1853 / DSM 23119 / SP1PR4) - 13 TMS

9.B.142.10.5  Putative transporter/glycosyltransferase
Example: Putative permease of Stigmatella aurantiaca [Proteobacteria]
Substrates: glycosyl group
Protein: E3FLI9 - Conserved uncharacterized protein - Stigmatella aurantiaca (strain DW4/3-1) - 11 TMS

9.B.142.11.1  LphB (10 putative TMSs)
Example: LphB of Legionella pneumophila (O87771) [Bacteria]
Protein: O87771 - LphB - Legionella pneumophila - 10 TMS
PMIDs: 7891565

9.B.142.11.2  Uncharacterized protein of 589 aas
Example: UP of Amycolatopsis mediterranei [Actinobacteria]
Protein: D8HPP7 - Putative uncharacterized protein - Amycolatopsis mediterranei (strain U-32) - 13 TMS

9.B.142.11.3  Uncharacterized protein of 524 aas and 11 TMSs
Example: UP of Methanobacterium formicicum [Archaea]
Protein: K2RTD9 - Uncharacterized protein - Methanobacterium formicicum DSM 3637 - 11 TMS

9.B.142.11.4  Uncharacterized protein of 549 aas
Example: UP of Choracidobacterium thermophilum [Acidobacteria]
Protein: G2LJT4 - Putative uncharacterized protein - Chloracidobacterium thermophilum (strain B) - 11 TMS

9.B.142.11.5  Arabinofuranosyl transferase, AftB, of 575 aas and 13 TMSs
Example: AftB of Amycolatopsis orientalis [Actinobacteria]
Protein: R4TKC5 - Arabinofuranosyltransferase - Amycolatopsis orientalis HCCB10007 - 13 TMS

9.B.142.11.6  Arabinofuranosyltransferase, AftB of 533 aas and 9 TMSs
Example: AftB of Corynebacterium diphtheriae [Actinobacteria]
Protein: H2GL07 - Arabinofuranosyltrasnferase - Corynebacterium diphtheriae (strain INCA 402) - 9 TMS

9.B.142.11.7  Uncharacterized protein of 386 aas and 11 TMSs
Example: UP of Streptomyces niveus
Protein: WP_037783881.1 - membrane protein - Streptomyces niveus - 11 TMS

9.B.142.11.8  Uncharacterized protein of 370 aas and 10 TMSs.
Example: UP of Pelotomaculum thermopropionicum
Protein: BAF59645 - BAF59645.1 predicted integral membrane protein - Pelotomaculum thermopropionicum SI - 8 TMS

9.B.142.11.9  Uncharacterized protein of 328 aas and 10 TMSs.
Example: UP of Candidatus Beckwithbacteria bacteriu
Protein: KKU35200 - KKU35200.1 hypothetical protein UX50_C0005G0023 - Candidatus Beckwithbacteria bacterium GW2011_GWA1_46_30 - 10 TMS

9.B.142.11.10  Uncharacterized protein of 347 aas and 10 TMSs in an apparent 1 + 2 + 2 + 2 +2 + 1 TMS arrangement.
Example: UP of Candidatus Woesebacteria bacterium
Protein: OGM26076 - OGM26076.1 hypothetical protein A2692_00240 - Candidatus Woesebacteria bacterium RIFCSPHIGHO2_01_FULL_39_95 - 9 TMS

9.B.142.11.11  Uncharacterized protein of 536 aas and 10 - 12 TMSs.
Example: UP of Sorangium cellulosum
Protein: CAN93130.1 - hypothetical protein sce2971 - Sorangium cellulosum So ce56 - 9 TMS

9.B.142.12.1  PMT_2 superfamily glycosyltransferase, family 39, ArnT, archaeo_STT3, of 604 aas and 12 TMSs.
Example: GT family 39 member of Bdellovibrio bacteriovorus
Protein: BD_RS16595 (Q6MHC3) - Uncharacterized protein - Bdellovibrio bacteriovorus (strain ATCC 15356 / DSM 50701 / NCIB 9529 / HD100) - 11 TMS

9.B.142.13.1  Glycosyl transferase I, GtrI of 506 aas and 13 TMSs in a 1 + 12 TMS arrangment.
Example: GtrI of Shigella flexneri
Protein: Q9RPZ5 - GtrI - Shigella flexneri - 11 TMS

9.B.142.13.2  Putative glycosyl transferase, GtrI
Example: GtrI of Salmonella enterica
Protein: V1WMW0 - Uncharacterized protein - Salmonella enterica subsp. enterica serovar Muenchen str. baa1594 - 15 TMS

9.B.142.14.1  Putative glycosyl transferase of the ArnT and PMT2 families
Example: ArnT homologue of Candidatus Saccharibacteria bacterium
Protein: akm79995

9.B.142.15.1  Uncharaterized protein of 579 aas and 10 TMSs.
Example: UP of Lactobacillus casei
Protein: WP_003578604 - WP_003578604.1 hypothetical protein - Lactobacillus casei - 10 TMS

9.B.142.15.2  Uncharacterized protein of 593 aas and 14 TMSs
Example: UP of Ornalilinea apprima
Protein: WP_075061911 - WP_075061911.1 hypothetical protein - Ornatilinea apprima - 14 TMS

9.B.142.15.3  Uncharacterized protein of 543 aas and 11 TMSs in a 6 + 4 + 1 TMS arrangement
Example: UP of Enterococcus silesiacus
Protein: OJG93487 - OJG93487.1 hypothetical protein RV15_GL000089 - Enterococcus silesiacus - 11 TMS

9.B.142.15.4  Uncharacterized protein of 569 aas and 10 TMSs
Example: UP of Terriglobus saanensis
Protein: WP_013569473 - WP_013569473.1 hypothetical protein - Terriglobus saanensis - 10 TMS

9.B.142.15.5  Uncharacterized protein of 530 aas
Example: UP of Escherichia fergusonii
Protein: WP_060765543 - WP_060765543.1 hypothetical protein - Escherichia fergusonii - 13 TMS

9.B.142.15.6  Uncharacterized protein of 562 aas and 12 TMSs.
Example: UP of Aeromonas caviae
Protein: WP_069784798.1 - hypothetical protein - Aeromonas caviae - 12 TMS

9.B.142.15.7  Uncharacteerized protein of 863 aas and 14 TMSs
Example: UP of Lachnospira pectinoschiza
Protein: CUQ78194.1 - Predicted integral membrane protein - Lachnospira pectinoschiza - 14 TMS

9.B.142.15.8  Dolichyl-phosphate-mannose-protein mannosyltransferase of 749 aas and 14 TMSs
Example: UP of Thermococcus peptonophilus
Protein: WP_062389934.1 - hypothetical protein - Thermococcus peptonophilus - 14 TMS

9.B.142.16.1  Glycosyl transferase of 503 aas and 11 TMSs.
Example: GT of Candidatus Beckwithbacteria bacterium
Protein: AKM79800 - AKM79800.1 hypothetical protein UY43_C0001G1086 - Candidatus Beckwithbacteria bacterium GW2011_GWC1_49_16 - 11 TMS

9.B.142.16.2  Glycosyltransferase of 484 aas and 7 - 10 TMSs.
Example: GT of Streptomyces corchorusii
Protein: WP_059264832.1 - glycosyltransferase - Streptomyces corchorusii - 7 TMS

9.B.142.16.3  Damage-inducible protein CinA of 512 aas and 9 TMSs.
Example: CinA of Streptococcus pneumoniae
Protein: WP_050222806 - WP_050222806.1 damage-inducible protein CinA - Streptococcus pseudopneumoniae - 9 TMS

9.B.142.16.4  Uncharacterized protein of 455 aas and 9 - 10 TMSs.
Example: UP of Candidatus Daviesbacteria bacterium
Protein: OGE65034 - OGE65034.1 hypothetical protein A3I48_02085 - Candidatus Daviesbacteria bacterium RIFCSPLOWO2_02_FULL_36_7 - 9 TMS

9.B.142.16.5  Uncharacterized protein of 465 aas and 9 - 11 TMSs.
Example: UP of Flectobacillus major
Protein: WP_026994530.1 - hypothetical protein - Flectobacillus major - 9 TMS

9.B.142.16.6  Uncharacterized protein of 508 aas and 10 TMSs.
Example: UP of Rubrobacter radiotolerans
Protein: WP_038680449.1 - hypothetical protein - Rubrobacter radiotolerans - 9 TMS

9.B.142.16.7  Glycosyl transferase, family 39 of 535 aas and 12 TMSs.
Example: Pedosphaera parvula [GT of]
Protein: EEF58238.1 - glycosyl transferase, family 39 - Pedosphaera parvula Ellin514 - 12 TMS

9.B.142.16.8  Uncharacterized protein of 341 aas and 7 - 10 TMSs.
Example: UP of Methanocella conradii
Protein: WP_014405270.1 - hypothetical protein - Methanocella conradii - 7 TMS

9.B.142.16.9  Uncharacterized protein of 523 aas and 10 TMSs.
Example: UP of Runella zeae
Protein: WP_051210668.1 - hypothetical protein - Runella zeae - 11 TMS

9.B.142.17.1  Uncharacterized protein of 400 aas and 9 TMSs.
Example: UP of Candidatus Beckwithbacteria bacterium
Protein: AKM79474 - AKM79474.1 hypothetical protein UY43_C0001G0757 - Candidatus Beckwithbacteria bacterium GW2011_GWC1_49_16 - 9 TMS

9.B.142.17.2  DUF2029 domain-containing proteinof 504 aas.
Example: DUF2029 protein of Actinoplanes atraurantiacus
Protein: WP_097325452 - WP_097325452.1 DUF2029 domain-containing protein - Actinoplanes atraurantiacus - 8 TMS

9.B.142.17.3  Uncharacterized protein of 409 aas and 12 TMSs.
Example: UP of Sphingomonas phyllosphaerae
Protein: WP_051148403 - WP_051148403.1 hypothetical protein - Sphingomonas phyllosphaerae - 12 TMS

9.B.142.17.4  Uncharacterized protein of 298 aas and 9 TMSs in a 1 + 4 + 4 TMS arrangement.
Example: UP of Candidatus Peribacter riflensis
Protein: ALM09453 - ALM09453.1 hypothetical protein PeribacterA2_0056 - Candidatus Peribacter riflensis - 9 TMS

9.B.142.17.5  DUF2029 domain-containing protein of 398 aas and 12 TMSs in a 5 + 2 + 5 arrangement
Example: DUF2029 protein of Agrococcus casei

9.B.142.17.6  Uncharacterized protein of 502 aas and 12 TMSs.
Example: UP of Thermogemmatispora onikobensis
Protein: WP_069801150 - WP_069801150.1 hypothetical protein - Thermogemmatispora onikobensis - 10 TMS

9.B.142.17.7  Polyprenol-phosphate-mannose-dependent alpha-(1-2)-phosphatidylinositol pentamannoside mannosyltransferase, PimE of 410 aas and 10 TMSs. It is a polyprenol-phosphate-mannose α-mannosyltransferase in the Glycosyltransferase Family 87 (Morita et al. 2006; Belardinelli and Jackson 2017).
Example: PimE of Mycobacterium smegmatis
Protein: pimE (A0R2K8) - Polyprenol-phosphate-mannose-dependent alpha-(1-2)-phosphatidylinositol pentamannoside mannosyltransferase - Mycolicibacterium smegmatis (strain ATCC 700084 / mc(2)155) (Mycobacterium smegmatis) - 10 TMS - Cell membrane / Multi-pass membrane protein

9.B.142.17.8  DUF2339 domain-containing proteinof 637 aas and 19 TMSs.
Example: DUF2339 protein of Rhodococcus fascians
Protein: WP_014766884.1 - DUF2029 domain-containing protein - Desulfurococcus amylolyticus - 10 TMS

9.B.142.17.9  DUF2029 domain-containing protein of 412 aas and 8 - 10 TM
Example: DUF2029 protein of Caballeronia hypogeia
Protein: WP_096031611.1 - DUF2029 domain-containing protein - Caballeronia hypogeia - 8 TMS

9.B.142.18.1  PigM of 825 aas and ~17 TMSs
Example: PigM of Schizosaccharomyces cryophilus
Protein: XP_013020927.1 - pig-M - Schizosaccharomyces cryophilus OY26 - 16 TMS

9.B.142.19.1  Uncharacterized protein of 463 aas and 12 TMSs in a 9 + 3 TMS arrangement.
Example: UP of Carnobacterium maltaromaticum
Protein: WP_035064936.1 - hypothetical protein - Carnobacterium maltaromaticum - 12 TMS

9.B.142.19.2  Uncharacterized protein of 472 aas and 12 TMSs in a 9 + 3 arrangement.
Example: UP of Planococcaceae bacterium Storch
Protein: WP_156704463.1 - hypothetical protein - Planococcaceae bacterium Storch 2/2-2 - 12 TMS

9.B.142.19.3  Uncharacterized protein of 430 aas and 12 TMSs in a 9 + 3 arrangement.
Example: UP of Enterococcus mundtii
Protein: WP_161325641.1 - hypothetical protein - Enterococcus mundtii - 11 TMS

9.B.142.19.4  Uncharacterized protein of 472 aas and 12 TMSs in a 9 + 3 arrangement.
Example: UP of Blautia sp. AF19-34
Protein: WP_118618146.1 - hypothetical protein - Blautia sp. AF19-34 - 12 TMS

9.B.142.19.5  Uncharacterized protein of 537 aas and 12 TMSs in a 9 + 3 arrangement
Example: UP of Acutalibacter muris
Protein: WP_161472020.1 - hypothetical protein - Acutalibacter muris - 12 TMS

9.B.142.19.6  Uncharacterized protein of 463 aas and 12 TMSs in a 9 + 3 arrangement.
Example: UP of Salilacibacter sp. NKC3-5
Protein: WP_142090332.1 - hypothetical protein - Salilacibacter sp. NKC3-5 - 12 TMS

9.B.142.19.7  O-antigen ligase family protein of 520 aas and 12 TMSs in a 9 + 3 arrangement.
Example: Ligase of Lactobacillus delbrueckii
Protein: WP_014565359.1 - O-antigen ligase family protein - Lactobacillus delbrueckii - 11 TMS

9.B.142.20.1  Integral membrane serotype-specific glucosyltransferase, GtrV of 417 aas and 9 TMSs (Korres and Verma 2004).
Example: GtrV of Shigella flexneri serotype 5b
Protein: Q0T7U4 - Serotype-specific glucosyl transferase - Shigella flexneri serotype 5b (strain 8401) - 11 TMS

9.B.142.20.2  Uncharacterized protein of 383 aas and 9 TMSs.
Example: UP of Verrucomicrobia bacterium
Protein: PYK96039.1 - hypothetical protein DME32_18515 - Verrucomicrobia bacterium - 9 TMS

9.B.142.20.3  Uncharacteerized protein of 432 aas and 10 - 13 TMSs.
Example: UP of Mesorhizobium sp.
Protein: ESX45613 - ESX45613.1 hypothetical protein X762_25460 - Mesorhizobium sp. LSHC426A00 - 13 TMS

9.B.142.20.4  Unharacterized protein of 444 aas and 10 - 11 TMSs.
Example: UP of Phormidium sp. GEM2.Bin31 (soda lake metagenome)
Protein: TVR09648 - TVR09648.1 hypothetical protein EA395_09805 - Phormidium sp. GEM2.Bin31 - 11 TMS

9.B.142.20.5  Uncharacterized protein of 416 aas and 9 - 11 TMSs.
Example: UP of Lachnospiraceae bacterium (feces metagenome)
Protein: MBE5883513.1 - hypothetical protein E7291_03670 - Lachnospiraceae bacterium - 11 TMS

9.B.142.20.6  Uncharacterized protein of 515 aas and 9 TMSs.
Example: UP of Pseudomonas citronellolis
Protein: TGC20982.1 - hypothetical protein CW310_31175 - Pseudomonas citronellolis - 9 TMS

9.B.142.20.7  Uncharacterized protein of 572 aas and 13 TMSs
Example: UP of Thiotrichales bacterium HS_08
Protein: SEH07737 - SEH07737.1 Uncharacterised protein - Thiotrichales bacterium HS_08 - 13 TMS

9.B.142.20.8  Uncharacterized protein of 465 aas and 9 - 11 TMSs
Example: UP of Norcardia sp.
Protein: KOV87950.1 - hypothetical protein ADL03_06255 - Nocardia sp. NRRL S-836 - 11 TMS